Organism: Bos taurus
Type: enzyme
EC: 2.1.1.63
General function: Involved in DNA binding
Specific function: Involved in the cellular defense against the biological effects of O6-methylguanine (O6-MeG) and O4-methylthymine (O4-MeT) in DNA. Repairs the methylated nucleobase in DNA by stoichiometrically transferring the methyl group to a cysteine residue in the enzyme. This is a suicide reaction: the enzyme is irreversibly inactivated.

## Associated metabolites
L-Cysteine

Protein: Methylated-DNA--protein-cysteine methyltransferase (gene MGMT, UniProt P29177, BMDBP00817)